IL5 signaling
Organism: Homo sapiens. WikiPathways WP127.
Classified as: Interleukin mediated signaling pathway; interleukin-5 signaling pathway

Interleukin 5 (IL-5) ligand belongs to the cytokine superfamily. IL-5 is a glycoprotein which belongs to the cytokine superfamily. It possesses the four helical bundle motifs that is conserved among several hematopoietic cytokines. IL-5 plays an important role in the proliferation and differentiation of eosinophils. IL-5 induces terminal maturation of eosinophils, prolongs eosinophils survival by delaying apoptotic death, increases eosinophils adhesion to endothelial cells and enhances eosinophils effector function. IL-5 plays important roles in the pathogenesis of asthma, hypereosinophilic syndromes and eosinophil-dependent inflammatory diseases. IL-5 is produced by eosinophils, mast cells, Th2 cells, Tc2 cells and gamma delta T cells. IL-5 exerts influence on different biological activities by associating with the IL-5 receptor. This receptor is a heterodimeric complex consisting of an alpha chain-IL5RA and a beta chain, CSF2RB, which is shared between IL-5 receptor, IL-3 receptor and granulocyte macrophage colony stimulating factor receptor. Binding of IL-5 to the receptor complex results in the recruitment of adapter proteins including SHC1, GRB2 and SOS1. This leads to the activation of the Ras/Raf/MEK/ERK cascade. Subsequent activation of transcription factors including JUN and ELK-1 regulates the expression of genes involved in the control of cell growth and differentiation. IL-5 stimulation also resulted in the activation of PI3K/AKT/RPS6K pathway resulting in the phosphorylation of RPS6 and regulation of gene expression. JAK phosphorylation and activation is also brought about by IL-5, which in turn results in the activation and nuclear translocation of STAT proteins. The STAT transcription factors are responsible for the expression of early response genes and feedback inhibitor of JAK/STAT pathway. In addition, IL-5 is known to activate various tyrosine kinases such as LYN, BTK and SYK. The interactions and intersections between canonical and non-canonical IL-5 signaling systems are depicted in the pathway map.


Please access this pathway at NetSlim database.

If you use this pathway, please cite the following paper:
Kandasamy, K., Mohan, S. S., Raju, R., Keerthikumar, S., Kumar, G. S. S., Venugopal, A. K., Telikicherla, D., Navarro, J. D., Mathivanan, S., Pecquet, C., Gollapudi, S. K., Tattikota, S. G., Mohan, S., Padhukasahasram, H., Subbannayya, Y., Goel, R., Jacob, H. K. C., Zhong, J., Sekhar, R., Nanjappa, V., Balakrishnan, L., Subbaiah, R., Ramachandra, Y. L., Rahiman, B. A., Prasad, T. S. K., Lin, J., Houtman, J. C. D., Desiderio, S., Renauld, J., Constantinescu, S. N., Ohara, O., Hirano, T., Kubo, M., Singh, S., Khatri, P., Draghici, S., Bader, G. D., Sander, C., Leonard, W. J. and Pandey, A. (2010). NetPath: A public resource of curated signal transduction pathways.  Genome Biology . 11:R3.

Interactions (the order is not curated; it follows the arrows of the diagram):
1. IL5RA {P} leads to PIK3R1 {P} (dashed line; IL-5 stimulation causes the activation of PI3K in eosinophils.)
2. IL5RA leads to JAK2 {P} (IL-5 stimulation leads to binding of JAK2 with the IL5 receptor alpha subunit in eosinophils.)
3. IL5RA leads to JAK1 {P}
4. JAK2 {P} leads to JAK2 {P}
5. JAK2 {P} leads to STAT1 {P} (dashed line)
6. JAK2 {P} leads to STAT5A {P} (dashed line)
7. STAT5A {P} leads to STAT5B {P}
8. STAT5B {P} leads to STAT5A (dashed line; IL-5 stimulation leads to activation and translocation of STAT5A from the cytoplasm to the nucleus in eosinophil- differentiated cell line AML14.3D10.)
9. CSF2RB {Ub} leads to JAK1 {P} (IL-5 stimulation leads to activation of constitutively associated JAK1 and GM-CSF/IL-3/IL-5 receptor common beta chain in TF-h5R alpha cells.)
10. CSF2RB {Ub} leads to STAT3 {P} (dashed line; Binding of IL-5 to receptor stimulates STAT3 activation.Cytoplasmic proline-rich region of IL-5Rα and the box1 region of the βc subunit are essential for STAT3 activation.)
11. CSF2RB {P} leads to PTPN11 {P} + SYK {P}
12. CSF2RB {P} leads to BTK {P} (dashed line; IL-5 stimulation induces activation of BTK in Y16 cells.)
13. PTPN11 {P} leads to GRB2 (IL-5 stimulation leads to tyrosine phosphorylation of SHP-2 and subsequent association with Grb2 through its SH2 domain in eosinophils.)
14. GRB2 leads to SHC1 {P}
15. GRB2 leads to SOS1
16. SOS1 leads to HRAS (KRAS) {GTP}
17. HRAS (KRAS) {GTP} leads to RAF1 {P} (IL-5 stimulation leads to activation and association of H-Ras with Raf-1 in eosinophils.)
18. RAF1 {P} leads to MAP2K1 (dashed line; Activation of RAF induces the phosphorylation and activation of MEKs)
19. PIK3CG leads to AKT1 {P} (dashed line)
20. AKT1 {P} leads to GSK3B {P} (dashed line)
21. AKT1 {P} leads to GSK3A {P} + FOXO3A {P} (dashed line)
22. AKT1 {P} leads to MTOR (MAPT) (dashed line)
23. MTOR (MAPT) leads to RPS6KA1 {P} (dashed line)
24. SPRED1 inhibits RAF1 {P} (SPRED-1 interacts with RAF-1 and inhibits it in Y-16 cells.)
25. MAP2K2 {P} leads to MAPK1 {P} (dashed line; Raf-1 on activation regulates ERKs through activation of MEKs. ERK is a positive regulator of c-fos induction.)
26. RPS6KB2 leads to RPS6 (dashed line)
27. RPS6 leads to AKT dependent (dashed line)
28. MAPK3 {P} leads to ELK1 {P} (dashed line)
29. MAPK3 {P} leads to JUN {P} (dashed line)
30. MAPK3 {P} leads to Ras-MAPK cascade dependent (dashed line; Raf-1 on activation regulates ERKs through activation of MEKs. ERK is a positive regulator of c-fos induction.)
31. STAT5B -> MYC RNA (transcription/translation) (IL5 activation induces JAK2 mediated induction of MYC in he)
32. STAT5B -> PIM1 (FOS) RNA (transcription/translation) (IL-5 stimulation leads to upregulation of PIM-1 through JAK/STAT pathway in eosinophils.)
33. gene expression -> BCL2 RNA (transcription/translation) (IL5 activation induces BCL2 expression in eosinophils.)
34. gene expression -> FOS RNA (transcription/translation) (IL5 activation induces upregulation of FOS expression through the ras/MAPK pathway in human airway smooth muscle cells.)
35. gene expression -> JUN RNA (transcription/translation) (IL5 activation induces JUN expression through the ras/MAPK pathway in human airway smooth muscle cells.)
36. LYN leads to CSF2RB {Ub} (IL-5 stimulation leads to association of Lyn with IL-5 receptor beta subunit and subsequent phosphorylation in human eosinophils.; IL-5 stimulation leads to binding of Lyn with the GM-CSF/IL-3/IL-5 receptor common beta chain in eosinophils.)
37. LYN leads to LYN
38. LYN leads to SYK {P}

Genes and proteins (40): STAT5B, STAT5A, RPS6KB1, MAPK3, AKT1, KRAS, PIK3R2, BTK, PIK3R1, RPS6KA1, JAK1, GSK3A, GSK3B, PIK3CG, JAK2, LYN, SPRED1, PTPN11, ELK1, MAP2K2, SHC1, IL2, JUN, BCL2, RPS6, FOS, MAPT, SOS1, RAF1, MAP2K1, IL5RA, CSF2RB, STAT3, MAPK1, FOXO3, STAT1, GRB2, RPS6KB2, SYK, MYC

Diagram labels: Legend; Protein; mRNA; Enzyme complex; Protein-protein interaction; Leads to through unknown mechanism; Positive regulation of gene expression; Auto catalysis; Phosphorylation; Inhibition; Transport; Induced catalysis; Induced activation; Translocation; Cytoplasm; Nucleus
References:
- Kandasamy K et al. (2010) NetPath: a public resource of curated signal transduction pathways. Genome Biol. PMID 20067622